Pathway: chorismate biosynthesis
Organism: Bordetella pertussis (strain Tohama I / ATCC BAA-589 / NCTC 13251)

Class: Metabolic intermediate biosynthesis

Sub-pathway: chorismate from D-erythrose 4-phosphate and phosphoenolpyruvate
Step 2 of 7: 3-dehydroquinate synthase, gene aroB (BP3657), UniProt Q7VT93, EC 4.2.3.4
  7-phospho-2-dehydro-3-deoxy-D-arabino-heptonate = 3-dehydroquinate + phosphate [RHEA:21968]
  Cofactors: NAD(+), Co(2+), Zn(2+)
  Location: Cytoplasm
  Evidence for the pathway: by sequence model
Step 3 of 7: 3-dehydroquinate dehydratase, gene aroQ (BP2998), UniProt Q7VUS7, EC 4.2.1.10
  3-dehydroquinate = 3-dehydroshikimate + H2O [RHEA:21096]
  Function: Catalyzes a trans-dehydration via an enolate intermediate.
  Evidence for the pathway: by sequence model
Step 4 of 7: Shikimate dehydrogenase (NADP(+)), gene aroE (BP3004), UniProt Q7VUS1, EC 1.1.1.25
  shikimate + NADP(+) = 3-dehydroshikimate + NADPH + H(+) [RHEA:17737]
  Function: Involved in the biosynthesis of the chorismate, which leads to the biosynthesis of aromatic amino acids. Catalyzes the reversible NADPH linked reduction of 3-dehydroshikimate (DHSA) to yield shikimate (SA).
  Evidence for the pathway: by sequence model
Step 5 of 7: Shikimate kinase, gene aroK (BP3656), UniProt Q7VT94, EC 2.7.1.71
  shikimate + ATP = 3-phosphoshikimate + ADP + H(+) [RHEA:13121]
  Cofactors: Mg(2+)
  Location: Cytoplasm
  Evidence for the pathway: by sequence model
Step 6 of 7: 3-phosphoshikimate 1-carboxyvinyltransferase, gene aroA (BP0948), UniProt P12421, EC 2.5.1.19
  3-phosphoshikimate + phosphoenolpyruvate => 5-O-(1-carboxyvinyl)-3-phosphoshikimate + phosphate [RHEA:21256]
  Location: Cytoplasm
  Evidence for the pathway: by sequence model
Step 7 of 7: Chorismate synthase, gene aroC (BP1462), UniProt Q7VY92, EC 4.2.3.5
  5-O-(1-carboxyvinyl)-3-phosphoshikimate = chorismate + phosphate [RHEA:21020]
  Cofactors: FMNH2
  Evidence for the pathway: by sequence model
